NarP regulon
Shewanella frigidimarina NCIMB 400, RegPrecise 3

Biological process: Nitrate and nitrite respiration
Effector: Nitrite; Nitrate
Regulator family: LuxR
Regulator locus tag: Sfri_0620
Regulog: NarP - Shewanellaceae
Regulator type: Transcription factor
Regulation mode: activator (repressor)
Size: 31 genes in 14 operons
Method: comparative genomics reconstruction; positions are relative to the first gene's start codon

Regulated operons:
- Sfri_3897-Sfri_3896. Site: TACCTACAATTGATTA at -123 (score 3.9). Genes: Sfri_3897: Flavocytochrome c, flavin subunit; Sfri_3896: Flavocytochrome c, heme submit.
- SO4520. Site: TATCTCTAAAGTGATA at -106 (score 4.5). Genes: SO4520 (Sfri_0076): Coproporphyrinogen III oxidase, oxygen-independent.
- napE2-napD2-napA2-napB2-napC2. Site: TACCAATTTGTGAGTA at -119 (score 4.3). Genes: napE2 (Sfri_2555): Periplasmic nitrate reductase component NapE; napD2 (Sfri_2554): Periplasmic nitrate reductase component NapD; napA2 (Sfri_2553): Periplasmic nitrate reductase precursor (EC 1.7.99.4); napB2 (Sfri_2552): Nitrate reductase cytochrome c550-type subunit; napC2 (Sfri_2551): Cytochrome c-type protein NapC.
- narQ-narP. Site: TACCCCTTATGGGGTA at -188 (score 5.1). Genes: narQ (Sfri_0621): Nitrate/nitrite sensor protein NarQ (EC 2.7.3.-); narP (Sfri_0620): Nitrate/nitrite response regulator protein NarP, LuxR family.
- ompW. Site: TACCTCTATAGTAGTA at -132 (score 5). Genes: ompW (Sfri_1334): Outer membrane protein W precursor.
- fccA. Site: TACCTCTTTATAACTA at -313 (score 4.6). Genes: fccA (Sfri_3690): Fumarate reductase flavoprotein subunit (EC 1.3.99.1).
- napA-napB. Site: TACCCATTCTGAGGTA at -111 (score 4.5). Genes: napA (Sfri_0553): Periplasmic nitrate reductase precursor (EC 1.7.99.4); napB (Sfri_0552): Nitrate reductase cytochrome c550-type subunit.
- mtrF. Site: TACCTCTTTAGGGTTA at -191 (score 4.9). Genes: mtrF (Sfri_0913): Decaheme cytochrome c MtrF.
- omcA. Site: TACCCATAAAGGAATA at -150 (score 4.7). Genes: omcA (Sfri_2636): Surface localized decaheme cytochrome c lipoprotein, OmcA.
- nrfA. Site: TACCCCATAAGGGGTA at -111 (score 5). Genes: nrfA (Sfri_0622): Nitrite reductase, cytochrome c(552) (EC 1.7.2.2).
- nasA-cysG2-Sfri_1507-Sfri_1508. Site: TACCTCTTTATAGGTA at -203 (score 5.3). Genes: nasA (Sfri_1505): Cytoplasmic assimilatory nitrate reductase, NasA (EC:1.7.99.4); cysG2 (Sfri_1506): Uroporphyrinogen-III methyltransferase (EC 2.1.1.107); Sfri_1507: Glycosyl transferase, family 3; Sfri_1508: Response regulator receiver/ANTAR domain-containing protein.
- mtrC-mtrA-mtrB. Site: TACCTCTTTATTAATA at -178 (score 4.9). Genes: mtrC (Sfri_2637): Surface localized decaheme cytochrome c lipoprotein, MtrC; mtrA (Sfri_2638): Periplasmic decaheme cytochrome c, MtrA; mtrB (Sfri_2639): Outer membrane protein, MtrB.
- dmsE-dmsF-dmsA-dmsB-dmsG-dmsH. Site: TACCTATATGTAGGTA at -243 (score 4.6). Genes: dmsE (Sfri_3686): Periplasmic decaheme cytochrome c, DsmE; dmsF (Sfri_3685): Outer membrane protein, DmsF; dmsA (Sfri_3684): Dimethyl sulfoxide reductase, chain A (EC 1.8.99.-); dmsB (Sfri_3683): Dimethyl sulfoxide reductase, chain B (EC 1.8.99.-); dmsG (Sfri_3682): Dimethyl sulfoxide reductase chaperone/maturation protein, DmsG; dmsH (Sfri_3681): Dimethyl sulfoxide reductase predicted component dmsH.
- omp35. Site: CATCCCTAAAGAGGTA at -243 (score 4.3). Genes: omp35 (Sfri_0503): Outer membrane porin, predicted.
